Malonyl-CoA biosynthesis in Campylobacter jejuni (strain RM1221)

Class: Lipid metabolism

Sub-pathway: malonyl-CoA from acetyl-CoA
Step 1 of 1: Acetyl-coenzyme A carboxylase carboxyl transferase subunit alpha, gene accA (CJE0495), UniProt Q5HW21, EC 2.1.3.15
  N(6)-carboxybiotinyl-L-lysyl-[protein] + acetyl-CoA = N(6)-biotinyl-L-lysyl-[protein] + malonyl-CoA [RHEA:54728]
  Location: Cytoplasm
  Function: Component of the acetyl coenzyme A carboxylase (ACC) complex. First, biotin carboxylase catalyzes the carboxylation of biotin on its carrier protein (BCCP) and then the CO(2) group is transferred by the carboxyltransferase to acetyl-CoA to form malonyl-CoA.
  Evidence for the pathway: by sequence model
